Ortholog: 4Fe-4S ferredoxin
KEGG ortholog K00204
Symbol: fwdH

## Reactions catalysed
* Formylmethanofuran + 2 Oxidized ferredoxin + H2O <=> Methanofuran + 2 Reduced ferredoxin + CO2 + 2 H+ (R03015)
* Formylmethanofuran + H2O <=> Formate + Methanofuran (R08060)
* Formylmethanofuran + 2 Oxidized ferredoxin + H2O <=> Methanofuran + 2 Reduced ferredoxin + CO2 + 2 H+ (R11743)

## Pathways
* Methane metabolism (map00680)
* Metabolic pathways (map01100)
* Microbial metabolism in diverse environments (map01120)
* Carbon metabolism (map01200)

## Modules
* Methanogenesis, CO2 => methane (M00567)

## Cross-references
* COG: COG1146
* GO: 0018493

## References
* Hochheimer A et al. The tungsten formylmethanofuran dehydrogenase from Methanobacterium thermoautotrophicum contains sequence motifs characteristic for enzymes containing molybdopterin dinucleotide. Eur J Biochem 234:910-20 (1995) PMID:8575452
